MNXR166659: N-acetylmuramoyl-L-alanyl-D-glutamyl-L-lysyl-(N(6)-triglycine)-D-alanyl-D-alanine-diphosphoundecaprenyl-N-acetylglucosamine:glycine glycyltransferase

Reaction: 2 tRNA(Gly) (MNXM1091274) + MurNAc-L-Ala-D-isoglutaminyl-L-Lys-(N(6)-penta-Gly)-D-Ala-D-Ala-diphospho-di-trans,octa-cis-undecaprenyl-GlcNAc (MNXM1370669) = MurNAc-L-Ala-D-isoglutaminyl-L-Lys-(N(6)-tri-Gly)-D-Ala-D-Ala-diphospho-di-trans,octa-cis-undecaprenyl-GlcNAc (MNXM1370452) + 2 Glycyl-tRNA(Gly) (MNXM741182)
Not balanced or not checked.
Compounds:
- tRNA(Gly) (MNXM1091274; rheaG:9664)
- MurNAc-L-Ala-D-isoglutaminyl-L-Lys-(N(6)-penta-Gly)-D-Ala-D-Ala-diphospho-di-trans,octa-cis-undecaprenyl-GlcNAc (MNXM1370669; chebi:62236), C104H170N14O30P2, charge -2, SMILES CC(=O)N[C@H]1[C@H](O[C@H]2[C@H](O[C@H](C)C(=O)N[C@@H](C)C(=O)N[C@H](CCC(=O)N[C@@H](CCCCNC(=O)CNC(=O)CNC(=O)CNC(=O)CNC(=O)C[NH3+])C(=O)N[C@H](C)C(=O)N[C@H](C)C(=O)[O-])C(N)=O)[C@@H](NC(C)=O)[C@@H](OP(=O)([O-])OP(=O)([O-])OC/C=C(/C)CC/C=C(/C)CC/C=C(/C)CC/C=C(/C)CC/C=C(/C)CC/C=C(/C)CC/C=C(/C)CC/C=C(/C)CC/C=C(\C)CC/C=C(\C)CCC=C(C)C)O[C@@H]2CO)O[C@H](CO)[C@@H](O)[C@@H]1O
- MurNAc-L-Ala-D-isoglutaminyl-L-Lys-(N(6)-tri-Gly)-D-Ala-D-Ala-diphospho-di-trans,octa-cis-undecaprenyl-GlcNAc (MNXM1370452; chebi:62235), C100H164N12O28P2, charge -2, SMILES CC(=O)N[C@H]1[C@H](O[C@H]2[C@H](O[C@H](C)C(=O)N[C@@H](C)C(=O)N[C@H](CCC(=O)N[C@@H](CCCCNC(=O)CNC(=O)CNC(=O)C[NH3+])C(=O)N[C@H](C)C(=O)N[C@H](C)C(=O)[O-])C(N)=O)[C@@H](NC(C)=O)[C@@H](OP(=O)([O-])OP(=O)([O-])OC/C=C(/C)CC/C=C(/C)CC/C=C(/C)CC/C=C(/C)CC/C=C(/C)CC/C=C(/C)CC/C=C(/C)CC/C=C(/C)CC/C=C(\C)CC/C=C(\C)CCC=C(C)C)O[C@@H]2CO)O[C@H](CO)[C@@H](O)[C@@H]1O
- Glycyl-tRNA(Gly) (MNXM741182; biggM:glytrna), C12H15N6O4*, charge 0, SMILES [*]CC1OC(N2C=NC3=C2N=CN=C3N)C(OC(=O)CN)C1O
EC numbers: 2.3.2.18 (N-acetylmuramoyl-L-alanyl-D-glutamyl-L-lysyl-(N(6)-triglycine)-D-alanyl-D-alanine-diphosphoundecaprenyl-N-acetylglucosamine:glycine glycyltransferase)

The same reaction in each source database:
- Rhea 30443: MurNAc-L-Ala-D-isoglutaminyl-L-Lys-(N(6)-tri-Gly)-D-Ala-D-Ala-diphospho-di-trans,octa-cis-undecaprenyl-GlcNAc + 2 glycyl-tRNA(Gly) = MurNAc-L-Ala-D-isoglutaminyl-L-Lys-(N(6)-penta-Gly)-D-Ala-D-Ala-diphospho-di-trans,octa-cis-undecaprenyl-GlcNAc + 2 tRNA(Gly) + 2 H(+)
